EPHB6
Organism: Homo sapiens
Protein name: Ephrin type-B receptor 6

Ligands in cell-cell communication lists:
EFNB1 (Ephrin-B1): listed by Baccin 2019 (via LIANA), CellCall (via LIANA), CellPhoneDB v5, CellTalkDB, Cellinker (via LIANA), ConnectomeDB2025, EMBRACE (via LIANA), HPMR (via LIANA), ICELLNET v2, LIANA consensus, LRdb, NicheNet v1, NicheNet v2, OmniPath ligrecextra, Pavlicev 2017, Ramilowski 2015, connectomeDB2020, iTALK; Signaling by Ephrin; ligand-receptor; Growth factor: Ephrins; plasma membrane ligand; literature supported; stimulation; PMID 15114347, 24003208, 11114742, 11713248, 22568954
EFNB3 (Ephrin-B3): listed by CellCall (via LIANA), CellChatDB (via LIANA), CellChatDB v2, CellPhoneDB v5, CellTalkDB, Cellinker (via LIANA), ConnectomeDB2025, EMBRACE (via LIANA), ICELLNET v2, LIANA consensus, LRdb, NicheNet v1, NicheNet v2, OmniPath ligrecextra, Pavlicev 2017, Ramilowski 2015, connectomeDB2020, iTALK; EPHB signalling; cell-cell contact; Signaling by Ephrin; ligand-receptor; Growth factor: Ephrins; plasma membrane ligand; inferred from the human pair; putative; PMID 15114347, 24003208, 11114742, 22568954, 28589441
EFNB2 (Ephrin-B2): listed by Baccin 2019 (via LIANA), CellCall (via LIANA), CellPhoneDB v5, CellTalkDB, Cellinker (via LIANA), ConnectomeDB2025, EMBRACE (via LIANA), ICELLNET v2, LIANA consensus, LRdb, NicheNet v1, NicheNet v2, OmniPath ligrecextra, Pavlicev 2017, Ramilowski 2015, connectomeDB2020, iTALK; Signaling by Ephrin; ligand-receptor; Growth factor: Ephrins; plasma membrane ligand; literature supported; PMID 15114347, 24003208, 10648835, 22568954, 11114742
EFNA5 (Ephrin-A5): listed by Baccin 2019 (via LIANA), CellTalkDB, EMBRACE (via LIANA), LIANA consensus, LRdb, NicheNet v1, NicheNet v2, OmniPath ligrecextra, Ramilowski 2015, connectomeDB2020, iTALK; plasma membrane ligand; literature supported; predicted; PMID 26198319, 32196115, 15107857
EFNA1 (Ephrin-A1): listed by CellTalkDB, EMBRACE (via LIANA), LIANA consensus, LRdb, NicheNet v1, OmniPath ligrecextra, Ramilowski 2015, iTALK; putative; predicted; PMID 32196115
EFNA3 (Ephrin-A3): listed by CellTalkDB, EMBRACE (via LIANA), LIANA consensus, LRdb, NicheNet v1, OmniPath ligrecextra, Ramilowski 2015, iTALK; putative; predicted; PMID 32196115
AFDN (Afadin): listed by CellTalkDB, Cellinker (via LIANA), LIANA consensus, OmniPath ligrecextra, connectomeDB2020; plasma membrane ligand; PMID 9707552
MLLT4: listed by LRdb, Ramilowski 2015, iTALK; literature supported; PMID 9707552
EFNA4 (Ephrin-A4): listed by ConnectomeDB2025, NicheNet v1; inferred from the human pair; predicted; PMID 22568954
EFNA2 (Ephrin-A2): listed by NicheNet v1; predicted